5-methylsalicylate + NADH + O2 + 2 H(+) = 4-methylcatechol + CO2 + NAD(+) + H2O
Rhea reaction RHEA:80679

Left side:
- 5-methylsalicylate: CHEBI:231635; formula C8H7O3, charge -1; SMILES Cc1ccc(O)c(C(=O)[O-])c1
- NADH [NADH(2−)]: CHEBI:57945; formula C21H27N7O14P2, charge -2; SMILES NC(=O)C1=CN([C@@H]2O[C@H](COP(=O)([O-])OP(=O)([O-])OC[C@H]3O[C@@H](n4cnc5c(N)ncnc54)[C@H](O)[C@@H]3O)[C@@H](O)[C@H]2O)C=CC1
- O2 [dioxygen]: CHEBI:15379; formula O2, charge 0; SMILES O=O
- 2 x H(+) [hydron]: CHEBI:15378; formula H, charge 1; SMILES [H+]
Right side:
- 4-methylcatechol: CHEBI:17254; formula C7H8O2, charge 0; SMILES Cc1ccc(O)c(O)c1
- CO2 [carbon dioxide]: CHEBI:16526; formula CO2, charge 0; SMILES O=C=O
- NAD(+) [NAD(1−)]: CHEBI:57540; formula C21H26N7O14P2, charge -1; SMILES NC(=O)c1ccc[n+]([C@@H]2O[C@H](COP(=O)([O-])OP(=O)([O-])OC[C@H]3O[C@@H](n4cnc5c(N)ncnc54)[C@H](O)[C@@H]3O)[C@@H](O)[C@H]2O)c1
- H2O [water]: CHEBI:15377; formula H2O, charge 0; SMILES O
Reaction SMILES (left to right): CC1=CC=C(O)C(C(=O)[O-])=C1.NC(=O)C1=CN([C@@H]2O[C@H](COP(=O)([O-])OP(=O)([O-])OC[C@H]3O[C@@H](N4C=NC5=C4N=CN=C5N)[C@H](O)[C@@H]3O)[C@@H](O)[C@H]2O)C=CC1.O=O.[H+].[H+]>>CC1=CC(O)=C(O)C=C1.O=C=O.NC(=O)C1=CC=C[N+]([C@@H]2O[C@H](COP(=O)([O-])OP(=O)([O-])OC[C@H]3O[C@@H](N4C=NC5=C4N=CN=C5N)[C@H](O)[C@@H]3O)[C@@H](O)[C@H]2O)=C1.[H]O[H]
Status: approved, chemically balanced.
Cross-references: MetaCyc RXN-10079

Literature: PMID:17172348
